MNXR187317: reaction in the MetaNetX namespace

Reaction: S-Substituted-L-Cysteines = Thiols + 2-aminoprop-2-enoate
Not balanced or not checked.
Compounds:
- S-Substituted-L-Cysteines (MNXM681270; seedM:cpd28141), C3H6NO2S*, charge 0, SMILES [*]SC[C@H]([NH3+])C(=O)[O-]
- Thiols (MNXM683597; seedM:cpd28262), HS*, charge 0, SMILES [*]S[H]
- 2-aminoprop-2-enoate (MNXM734499; chebi:76565), C3H5NO2, charge 0, SMILES C=C([NH3+])C(=O)[O-]

The same reaction in each source database:
- ModelSEED rxn47189: S-Substituted-L-Cysteines = Dehydroalanine + Thiols
